SprT-like protein
KEGG ortholog K03095
Symbol: sprL

Functional classification:
  KEGG Orthology (KO) > Not Included in Pathway or Brite > Poorly characterized > General function prediction only

Genes in model organisms:
  Bacillus subtilis subsp. subtilis 168: ydcK

Cross-references:
  COG: COG3091
